Pathway figure: LTP pathway components and interacting proteins: response in hippocampus
Paper: Protein Profiles Associated With Context Fear Conditioning and Their Modulation by Memantine. Md. Mahiuddin Ahmed, et al. Mol Cell Proteomics. 2014 Apr;13(4):919-937. PMC3977192, F8
Possible Homo sapiens genes, matched automatically to the figure's text: DYRK1A, BAD, AKT1, APP, FOS, CHP2, CHP1, PPP3R2, RCAN1, ERBB4, CAMK2G, BCL2, GRIN2C, ARAF, RAF1, TH, EGR1, MTOR, SNCA, FYN, CTNNB1

Caption: LTP pathway components and interacting proteins: response in hippocampus. Components of the LTP pathway imported from the KEGG database are outlined in and their connections are indicated with solid red lines. Complexes are indicated by their components if at least one component was measured by RPPA; otherwise the complex name is used (e.g. CAM). Primary protein interactions involving proteins measured by RPPA are indicated in ovals and connected to pathway components by dashed lines. Pathway components and interacting proteins are color coded according to experimental responses: solid yellow, changed in NL only; solid blue changed in NL+M only; solid green changed in both NL and NL+M. White stripes indicate proteins that were changed in M. Color coding does not discriminate increases and decreases, or nuclear from cytosolic or membrane. See – and supplemental Table S3 for magnitude and direction of changes. Gray, no change in any condition. White, components of the LTP pathway that were not measured. *, human ID protein and/or mouse protein that results in L/M or synaptic plasticity deficits when mutated ().
